Organism: Mus musculus

Components:
1. Asxl1 (Polycomb group protein ASXL1, UniProt P59598)
2. Bap1 (Ubiquitin carboxyl-terminal hydrolase BAP1, UniProt Q99PU7)

EC: 3.4.19.12
Evidence: biological system reconstruction evidence based on orthology evidence used in manual assertion (ECO:0005544)

Complex: PR-DUB complex
Complex Portal accession: CPX-423

A polycomb repressive deubiquitinase complex that specifically mediates deubiquitination of histone H2A (but not H2B) monoubiquitinated at Lys-119 (H2AK119ub1) in nucleosomes.

Gene Ontology: PR-DUB complex (GO:0035517); cysteine-type deubiquitinase activity (GO:0004843)